pre-1 (WB:WBGene00007002)
GO-CAM causal activity model. Organism: Caenorhabditis elegans.

Annotated activities:
- WBGene00007002 acts causally upstream of or within multicellular organismal response to stress [mutant phenotype: PMID 12700416]
- WBGene00007002 acts causally upstream of or within determination of adult lifespan [mutant phenotype: PMID 12700416]